A drug

Properties:
* Formula: C19H24N2OS
* Exact mass: 328.1609
* Mol weight: 328.47

Efficacy:
* Analgesic

Targets:
* DRD2

Pathways of the targets:
* Neuroactive ligand-receptor interaction (hsa04080)
* Dopaminergic synapse (hsa04728)

Class:
* Neuropsychiatric agent
* DG01478  Dopamine antagonist
* DG01474  Dopamine D2-receptor antagonist
* DG03200  Antipsychotic agent
* DG01905  Phenothiazine antipsychotics

The drug described above: Methotrimeprazine (USP)
KEGG drug D00403
Also called: Levomepromazine (USAN/INN); Levoprome (TN)

Classification:
* Anatomical Therapeutic Chemical (ATC) classification > N NERVOUS SYSTEM > N05 PSYCHOLEPTICS > N05A ANTIPSYCHOTICS > N05AA Phenothiazines with aliphatic side-chain > N05AA02 Levomepromazine
* Drug groups > Neuropsychiatric agent > DG01478  Dopamine antagonist > DG01474  Dopamine D2-receptor antagonist > DG00868  Levomepromazine
* Drug groups > Neuropsychiatric agent > DG03200  Antipsychotic agent > DG01905  Phenothiazine antipsychotics > DG00868  Levomepromazine
* Target-based classification of drugs > G Protein-coupled receptors > Rhodopsin family > Dopamine > DRD2

Comment:
* Phenothiazine derivative
* Central nervous system depressant
* Same as: C07192
* ATC code: N05AA02
* Chemical structure group: DG00868
* Product (DG00868): D02248<JP>

Cross-references:
* CAS: 60-99-1
* PubChem: 7847469
* ChEBI: 6838
* LigandBox: D00403
* J-GLOBAL: J76.892H
